Uncharacterized permease yjhF (yjhF, b4296, UniProt P39357)

Organism: Escherichia coli K-12 MG1655
Location: Cell inner membrane; Multi-pass membrane protein (Potential)
General function: Involved in gluconate transmembrane transporter activity
Specific function: Specific function unknown

Gene Ontology:
Component: cell part; membrane
Function: carboxylic acid transmembrane transporter activity; gluconate transmembrane transporter activity; monocarboxylic acid transmembrane transporter activity; organic acid transmembrane transporter activity; substrate-specific transmembrane transporter activity; transmembrane transporter activity; transporter activity
Process: carboxylic acid transport; establishment of localization; gluconate transport; monocarboxylic acid transport; organic acid transport; transport

References:
PMID 9278503, PMID 7610040, PMID 16738553